A human disease entry

This disease is Meniere disease.
KEGG disease H01495
Category: Nervous system disease

Meniere disease is an inner ear disorder characterized by episodic vertigo attacks, sensorineural hearing loss, tinnitus, and aural fullness. Prevailing theories on its pathogenesis point to endolymphatic hydrops as one derangement responsible for producing dysfunction within the cochlea and peripheral vestibular apparatus. Although the familial clustering and the geographical and racial differences in incidence suggest a certain role for genetic factors in the development of Meniere disease, no convincing evidence for an association with any gene exists, at present.

Classification:
* Human diseases in ICD-11 classification > 10 Diseases of the ear or mastoid process > Diseases of inner ear > AB31  Episodic vestibular syndrome

Cross-references:
* ICD-11: AB31.0
* MeSH: D008575
* OMIM: 156000

References:
* Chiarella G et al. The genetics of Meniere's disease. Appl Clin Genet 8:9-17 (2015) doi:10.2147/TACG.S59024
* Crowson MG et al. A Systematic Review of Diuretics in the Medical Management of Meniere's Disease. Otolaryngol Head Neck Surg 154:824-34 (2016) doi:10.1177/0194599816630733
* Seyed Tootoonchi SJ et al. Hearing function after betahistine therapy in patients with Meniere's disease. Braz J Otorhinolaryngol 82:500-6 (2016) doi:10.1016/j.bjorl.2015.08.021
* Cohen-Kerem R et al. Intratympanic gentamicin for Meniere's disease: a meta-analysis. Laryngoscope 114:2085-91 (2004) doi:10.1097/01.mlg.0000149439.43478.24
* Kakigi A et al. Antidiuretic hormone and osmolality in isosorbide therapy and glycerol test. ORL J Otorhinolaryngol Relat Spec 68:279-82 (2006) doi:10.1159/000093299
* Kobayashi H et al. The furosemide VOR test for Meniere's disease. A preliminary report. Acta Otolaryngol Suppl 468:81-5 (1989) PMID:2635549
